Tnfsf4: innate immunity interactions
Curated in InnateDB. Organism: Mus musculus.

Complex of 3 interactors (physical association). x-ray crystallography, PMID 16905106
TNFRSF4 physically interacts with Tnfsf4 (physical interaction). x-ray crystallography, PMID 16905106